# MYD88+TIRAP
Organism: Homo sapiens
Identifier: complex of P58753_Q99836

Regulation collected from pathway and interaction resources:
Signalling regulators without a cited paper, each activates MYD88+TIRAP: TLR1, TLR2, TLR4 [KEGG-MEDICUS]

Intercellular roles and location: intracellular, receptor